Relations of Homo sapiens RUVBL2 in Comparative Toxicogenomics Database, through Pathway Commons
This database curates links between chemicals and genes. Its gene-to-gene pairs are inferred by rule, often only because both genes are linked to the same chemical, so the cited papers may not show a direct effect.

RUVBL2 has its state changed by ABCB1 [PMID 15112361, 21798748]; ABCC1 [PMID 12018890, 23052202, 26598702]; AQP7 [PMID 11972053, 32406909]; AQP9 [PMID 11972053, 15336539, 16968895, 19100828, 19341753, 23563754 and 3 more]; AS3MT [PMID 28537708, 32406909]; CSF3 [PMID 22940758, 26598702]; CTSL [PMID 23968587, 32406909]; GSTO1 [PMID 16930657, 32406909]; PNP [PMID 12928150, 19248796, 32406909]; SLC22A1 [PMID 21798748, 24947867]; SLC2A1 [PMID 17064664, 26598702]; SLCO1A2 [PMID 21798748, 24947867]; SLCO1B1 [PMID 16479312, 21798748, 24947867, 32406909]; SLCO1B3 [PMID 21798748, 24947867]; SLCO2A1 [PMID 21798748, 24947867]; SLCO2B1 [PMID 21798748, 24947867]; SLCO5A1 [PMID 21798748, 24947867].
RUVBL2 is affected by 17beta-hydroxy-17-methylestra-4,9,11-trien-3-one [PMID 17220478]; 2,3-dimethoxynaphthalene-1,4-dione [PMID 19031421]; 3,3'-Dichlorobenzidine [PMID 24604609]; Arsenic Trioxide [PMID 26598702]; CGP 52608 [PMID 28238834]; Copper [PMID 20971185]; Selenium [PMID 19244175]; T-2 toxin [PMID 31863870]; acrolein [PMID 32699268]; aflatoxin B1 [PMID 27153756]; all-trans-retinoic acid [PMID 16140955, 23724009]; alpha-pinene [PMID 32699268]; arsenite(3-) [PMID 32406909]; atrazine [PMID 22378314, 31315571]; benzatropine [PMID 34122009]; bisphenol A [PMID 29275510, 31675489]; cadmium atom [PMID 33040242]; caffeine [PMID 35688186]; cisplatin [PMID 20540955]; cobalt dichloride [PMID 19376846]; coumestrol [PMID 19167446]; deoxynivalenol [PMID 31863870, 35307453]; geraniol [PMID 27683099]; hydrogen peroxide [PMID 20044591]; ivermectin [PMID 32959892].
RUVBL2 is affected by lead(0) [PMID 19921347]; linalool [PMID 27683099]; ozone [PMID 32699268]; paclitaxel [PMID 15907983]; paracetamol [PMID 22230336]; perfluorooctane-1-sulfonic acid [PMID 27153767]; quercetin; ribonucleotide; sodium arsenite [PMID 29361514, 34032870]; sunitinib [PMID 31533062]; temozolomide [PMID 31758290]; thiophenes [PMID 16140955]; titanium dioxide [PMID 30910687]; valproic acid [PMID 23179753, 25979313, 29154799]; volatile organic compound [PMID 32699268].
RUVBL2 is in a complex with G3BP1; NDRG1; RORA.